Reaction: 1,2-Diacyl-sn-glycerol(18:2(9Z,12Z)/20:5(5Z,8Z,11Z,14Z,17Z)) + Phosphatidylcholine(22:6(4Z,7Z,10Z,13Z,16Z,19Z)/18:2(9Z,12Z)) = 1-22:6(4Z,7Z,10Z,13Z,16Z,19Z)-2-lysophosphatidylcholine + Triacylglycerol (18:2(9Z,12Z)/20:5(5Z,8Z,11Z,14Z,17Z)/18:2(9Z,12Z))
Not balanced or not checked.
Compounds:
- 1,2-Diacyl-sn-glycerol(18:2(9Z,12Z)/20:5(5Z,8Z,11Z,14Z,17Z)) (MNXM1091559; biggM:12dgr182n6205n3)
- Phosphatidylcholine(22:6(4Z,7Z,10Z,13Z,16Z,19Z)/18:2(9Z,12Z)) (MNXM1093814; biggM:pc226n3182n6)
- 1-22:6(4Z,7Z,10Z,13Z,16Z,19Z)-2-lysophosphatidylcholine (MNXM1091655; biggM:1agpc226)
- Triacylglycerol (18:2(9Z,12Z)/20:5(5Z,8Z,11Z,14Z,17Z)/18:2(9Z,12Z)) (MNXM1094223; biggM:tag182n6205n3182n6)

The same reaction in each source database:
- BiGG: 1-22:6(4Z,7Z,10Z,13Z,16Z,19Z)-2-lysophosphatidylcholine + Triacylglycerol (18:2(9Z,12Z)/20:5(5Z,8Z,11Z,14Z,17Z)/18:2(9Z,12Z)) = Phosphatidylcholine(22:6(4Z,7Z,10Z,13Z,16Z,19Z)/18:2(9Z,12Z)) + 1,2-Diacyl-sn-glycerol(18:2(9Z,12Z)/20:5(5Z,8Z,11Z,14Z,17Z))

Names: Phospholipid: diacylglycerol acyltransferase (18:2(9Z,12Z)/20:5(5Z,8Z,11Z,14Z,17Z)/18:2(9Z,12Z))

Source identifiers: BiGG PLDAGAT_LNA_EPA_LNA_PC_8_c
MetaNetX MNXR161555
